Metabolites of Procyanidins From Litchi Chinensis Pericarp With Xanthine Oxidase Inhibitory Effect and Antioxidant Activity
Metabolites of Procyanidins From Litchi Chinensis Pericarp With Xanthine Oxidase Inhibitory Effect and Antioxidant Activity. Yong Sui, et al. Front Nutr. 2021;8:676346. PMC8490629, F2

Proposed metabolic pathway of LPPC by the intestinal microflora.
